Caption: LCBs, PA, MAPKs, and ROS in the signaling pathway involved in stomata closure as a strategy to prevent pathogen entry during an immunity response. The schematic shows the main pathway involved in the response to the bacterial strains Pst DC3000, E. coli and Xcc, or to treatment with elicitors such as chitosan, YEL, flg22, LPS (solid lines) and SA, a phytohormone involved in defense responses (dashed lines). In the case of innate immunity, pathogen signals are recognized by receptors surface-located and then information is transmitted as illustrated. Once the information reaches stomata, which is barely understood, they are closed by mechanisms that regulate ion and water fluxes that produce loss of guard cell turgor and then the closing of the central pore. The defense strategy is to close stomata in order to prevent new pathogen entry. The less characterized pathways are those engaged by exposure to E. coli, Xcc, flg22, and LPS, as well as those comprised in the response to the virulent pathogen Pst DC3000. The former have been shown to involve MPK3/6 in stomata closure, whereas the response to Pst DC3000 has been shown to require ABA, promoting rapid and transient increases in LCBs within the same time frame as stomata closure (3 h). In the case of chitosan and YEL, stomata closure requires H2O2 produced by a peroxidase within the apoplast, which then diffuses into the cell causing an increase in NO levels and activation of MPK9/12. Enhanced production of H2O2 induced by SA is not only mediated by the apoplast peroxidase, but also the catalytic activity of the AtrbohD/F NADPH oxidases. This effect is possibly mediated through the action of PA, whose cellular levels have been observed to increase during SA-induced stomatal closure. No evidence of MAP kinase activation has been documented in this pathway. ABA, abscisic acid; AtrbohD and AtrbohF, NADPH oxidase isoforms; COR, coronatine; E. coli, Escherichia coli; flg22, flagellin-derived peptide; H2O2, hydrogen peroxide; LCB, free long-chain base; LCB-P, phosphorylated form of long-chain base; LPS, lipopolisaccharides; MPK, mitogen-activated protein kinase; MP2K, mitogen-activated protein kinase kinase; MP3K, mitogen-activated protein kinase kinase kinase; NADPH oxidase, nicotinamide adenine dinucleotide phosphate-oxidase; NO, nitric oxide; O2, molecular oxygen; O2–, superoxide anion; PA, phosphatidic acid; PLD, phospholipase D; Pst, Pseudomonas syringae pv tomato; SA, salicylic acid; SOD, superoxide dismutase; YEL, yeast elicitor; Xcc, Xanthomonas campestris pv campestris.
Paper: Long-chain bases, phosphatidic acid, MAPKs, and reactive oxygen species as nodal signal transducers in stress responses in Arabidopsis. Mariana Saucedo-García, et al. Front Plant Sci. 2015;6:55. PMC4327526, FIGURE 3
Pathway figure: LCBs, PA, MAPKs, and ROS in the signaling pathway involved in stomata closure as a strategy to prevent pathogen entry during an immunity response
